Data on one enzyme class from the literature (BRENDA)
Reaction: Glcpalpha(1-6)[Frufbeta(2-6)]6 + H2O = Glcpalpha(1-6)[Frufbeta(2-6)]4 + 6-O-beta-D-fructofuranosyl-beta-D-fructofuranose

Natural substrates and products:
- 3 levan + 7 H2O -> 10 levanbiose (levan i.e. 2,6-beta-D-fructan; product: 6-beta-fructosylfructose); Pseudomonas sp., Pseudomonas sp. 11, Streptomyces exfoliatus, Streptomyces exfoliatus F3-2 [Avigad 1963, Saito 2000]

Substrates and products:
- enzyme cleaves beta-2,6-linkage of levan and beta-2,1-linkage of fructooligosaccharides, no substrate are: soluble starch, cellobiose, sucrose, maltose, melibiose, raffinose, lactose; Microbacterium laevaniformans [Song 2002]
- 1-fructosylnystose + H2O -> beta-D-fructose + alpha-D-glucose + sucrose + 1-kestose + nystose (at 81.4% the rate of levan); Streptomyces exfoliatus [Saito 2000]
- 1-kestose + H2O -> ? (0.2% of the activity with levan from Serratia sp.); Microbacterium laevaniformans [Song 2002]
- 1-kestose + H2O -> sucrose + beta-D-fructose + alpha-D-glucose (at 33.3% the rate of levan); Streptomyces exfoliatus, Streptomyces exfoliatus F3-2 [Saito 2000]
- 3 levan + 7 H2O -> 10 levanbiose (smallest substrate to be hydrolyzed is levantriose; product: 6-beta-fructosylfructose); Streptomyces exfoliatus, Streptomyces exfoliatus F3-2 [Saito 2000]
- inulin + H2O -> ? (5% of the activity with levan from Serratia sp.); Microbacterium laevaniformans [Song 2002]
- levan + H2O -> levanbiose + ? (enzyme activity depends on source of levan, sources in decreasing order of activity: Serratia sp., Rhanella aquatilis, Zymomonas mobilis, M. laevaniformans); Microbacterium laevaniformans [Song 2002]
- nystose + H2O -> ? (0.5% of the activity with levan from Serratia sp.); Microbacterium laevaniformans [Song 2002]
- nystose + H2O -> beta-D-fructose + alpha-D-glucose + sucrose + 1-kestose (at 73.4% the rate of levan); Streptomyces exfoliatus, Streptomyces exfoliatus F3-2 [Saito 2000]
- sucrose + H2O -> beta-D-fructose + alpha-D-glucose (at 6.5% the rate of levan); Streptomyces exfoliatus, Streptomyces exfoliatus F3-2 [Saito 2000]

Specific activity:
- 105 µmol/min/mg; Streptomyces exfoliatus [Saito 2000]
- 997.3 µmol/min/mg (pH 6.0, 30°C); Microbacterium laevaniformans [Song 2002]

Localisation:
- extracellular; Pseudomonas sp., Streptomyces exfoliatus, Microbacterium laevaniformans [Avigad 1963, Saito 2000, Song 2002]

Source tissue:
- culture supernatant; Pseudomonas sp., Streptomyces exfoliatus [Avigad 1963, Saito 2000]

Post-translational modification:
- proteolytic modification (enzyme contains a signal peptide of 37 amino acids and a mature protein of 482 amino acids); Streptomyces exfoliatus [Saito 2003]

Subunits:
- N-terminal amino acid sequence; Streptomyces exfoliatus [Saito 2003]
- x * 68800, SDS-PAGE; Microbacterium laevaniformans [Song 2002]
- monomer (1 * 54000, SDS-PAGE); Streptomyces exfoliatus [Saito 2000]

Molecular weight:
- 54000 Da (1 * 54000, SDS-PAGE); Streptomyces exfoliatus [Saito 2000]
- 60000 Da (gel filtration); Streptomyces exfoliatus [Saito 2000]
- 68800 Da (x * 68800, SDS-PAGE); Microbacterium laevaniformans [Song 2002]

pH optimum:
- 5.5; Streptomyces exfoliatus [Saito 2000]
- 6; Microbacterium laevaniformans [Song 2002]

pH range:
- 5.5-7 (more than 80% of maximum activity in this range); Microbacterium laevaniformans [Song 2002]

Temperature optimum:
- 30 °C; Microbacterium laevaniformans [Song 2002]

pH stability:
- 3.5-8; Streptomyces exfoliatus [Saito 2000]

Thermal stability:
- 40 °C (30 min, 10% loss of activity); Microbacterium laevaniformans [Song 2002]
- 50 °C (30 min, 65% loss of activiy); Microbacterium laevaniformans [Song 2002]
- 50 °C (stable up to); Streptomyces exfoliatus [Saito 2000]

Purification:
- recombinant protein, expression n Escherichia coli; Microbacterium laevaniformans [Song 2002]

Enzyme: EC 3.2.1.64: 2,6-beta-fructan 6-levanbiohydrolase.
Class: Hydrolases > Glycosylases > Glycosidases, i.e. enzymes that hydrolyse O- and S-glycosyl compounds
Synonyms: levanbiohydrolase, 2,6-beta-fructan 6-, 2,6-beta-fructan 6-levanbiohydrolase, beta2,6-fructan-6-levanbiohydrolase, 2,6-beta-D-fructan 6-levanbiohydrolase, LDE
KEGG pathways: Biosynthesis of secondary metabolites; Galactose metabolism; Starch and sucrose metabolism
MetaCyc pathways: sucrose degradation III (sucrose invertase); sucrose degradation V (sucrose alpha-glucosidase)
Protein:
- Pseudomonas sp., Pseudomonas sp. 11, Streptomyces exfoliatus, Streptomyces exfoliatus F3-2 [Avigad 1963, Saito 2000]
- strain ATCC 15953; Microbacterium laevaniformans [Song 2002]
- lf2 (Q8GI79); Streptomyces exfoliatus, Streptomyces exfoliatus F3-2 [Saito 2003]

References:
[Avigad 1963] Avigad, G.; Zelikson, R. Cleavage of fructans to levanbiose by a specific hydrolase (1963), Bull. Res. Counc. Isr., 11A4, 253-257.
[Saito 2000] Saito, K.; Kondo, K.; Kojima, I.; Yokota, A.; Tomita, F. Purification and characterization of 2,6-beta-D-fructan 6-levanbiohydrolase from Streptomyces exfoliatus F3-2 (2000), Appl. Environ. Microbiol., 66, 252-256.
[Saito 2003] Saito, K.; Oda, Y.; Tomita, F.; Yokota, A. Molecular cloning of the gene for 2,6-beta-D-fructan 6-levanbiohydrolase from Streptomyces exfoliatus F3-2 (2003), FEMS Microbiol. Lett., 218, 265-270.
[Song 2002] Song, E.K.; Kim, H.; Sung, H.K.; Cha, J. Cloning and characterization of a levanbiohydrolase from Microbacterium laevaniformans ATCC 15953 (2002), Gene, 291, 45-55.